Myocardial Failure
Organism: Homo sapiens
Source: DisGeNet, disease

Members (98):
- ACACA, ACE, ACLY, ADIPOQ, ADRA2C, ADRB1, ADRB3, AGT, AGTR1, ALB, APCS, APOC1, ATP1A3, ATP2A1, ATP2A2, AVP, AVPR2, CAT, CCN2, CFD, CIDEA, CRP, CS, CSF2, CSF3, CXCL2, CYBB, EDN1, EDNRA, EDNRB, ELOVL6, EPHX2, FASN, FBLN5, GATM, GCG, GDF15, GHRL, GPX4, GRK2, GSK3B, HIF1A, HMOX1, HSPB1, HTR2B, IFNG, IL1B, IL6, INS, ITGB1
- KAT8, MAP2K7, MSTN, NFE2L2, NOS2, NOS3, NOX1, NOX4, NPPA, NPPB, NPR1, NR3C2, NRG1, NRIP1, OLR1, PCK1, PDPK1, PEBP1, PIK3CG, PLAT, POMC, PON1, PPARG, PPARGC1A, PPP1R1A, PRKAR2B, PRL, PTGS1, PTGS2, PTH, RAC1, RBP4, REN, RETN, SERPINE1, SIRT1, SLC9A1, SOD1, SOD2, SOD3, TNF, TNFRSF1A, TNNT2, UCN2, UCP1, VEGFA, VWF, XDH